Organism: Homo sapiens
Source: Phospho.ELM

Substrates and sites (3):
- SYN1 (synapsin I): S438 PGRGSHGQTPSPGALPLGRQT; PMID 10880969
- CDKN1B (cyclin dependent kinase inhibitor 1B): S10 MSNVRVSNGSPSLERMDARQ; PMID 12093740
- MBP (myelin basic protein): S299 KLGGRDSRSGSPMARR; PMID 10880969

Kinase or kinase group: KIS (U2AF homology motif kinase 1)
